00760 - Nicotinate and nicotinamide metabolism in Parageobacillus thermoglucosidasius
Subsystem of Parageobacillus thermoglucosidasius NCIMB 11955 genome-scale model (BioModels BIOMD0000001084), a genome-scale metabolic model of Parageobacillus thermoglucosidasius. It holds 40 reactions and 20 genes.

- H2O + NAD+ → AMP + Nicotinamide + H+ in the cytosol. NAD+ phosphohydrolase (EC 3.6.1.22, 3.6.1.9), encoded by RTMO03749.
- ATP + Nicotinamide → Pyrophosphate + NAD+ in the cytosol. ATP:nicotinamide-nucleotide adenylyltransferase (EC 2.7.7.1), encoded by RTMO04916.
- H2O + Nicotinamide → H+ + N-Ribosylnicotinamide + Orthophosphate in the cytosol. nicotinamide ribonucleotide phosphohydrolase (EC 3.1.3.5, 3.1.3.-), encoded by RTMO03070 or RTMO02081.
- N-Ribosylnicotinamide + Orthophosphate ⇌ Niacinamide + Ribose 1-phosphate in the cytosol. N-Ribosylnicotinamide:orthophosphate ribosyltransferase (EC 2.4.2.1), encoded by RTMO00732 or RTMO01098.
- H2O + Niacinamide → Ammonium + Nicotinate (nac_c) in the cytosol. Nicotinamide amidohydrolase (EC 3.5.1.19), encoded by RTMO04409.
- H2O + 5-Phospho-alpha-D-ribose 1-diphosphate + ATP + Nicotinate (nac_c) → Pyrophosphate + Nicotinate ribonucleotide + H+ + ADP + Orthophosphate in the cytosol. 5-phospho-alpha-D-ribose 1-diphosphate:nicotinate ligase (ADP, diphosphate-forming) (EC 6.3.4.21), encoded by RTMO04408.
- ATP + Nicotinate ribonucleotide ⇌ Pyrophosphate + Deamino-NAD+ in the cytosol. ATP:nicotinamide-nucleotide adenylyltransferase (EC 2.7.7.18), encoded by RTMO04916.
- Ammonium + ATP + Deamino-NAD+ → Pyrophosphate + AMP + NAD+ + H+ in the cytosol. deamido-NAD+:ammonia ligase (AMP-forming) (EC 6.3.5.1, 6.3.1.5), encoded by RTMO02382.
- H2O + ATP + Deamino-NAD+ + L-Glutamine → Pyrophosphate + AMP + L-Glutamate + NAD+ + H+ in the cytosol. Deamido-NAD+:L-glutamine amido-ligase (AMP-forming) (EC 6.3.5.1), encoded by RTMO02382.
- H2O + Deamino-NAD+ → AMP + Nicotinate ribonucleotide + H+ in the cytosol. Deamino-NAD+ nucleotidohydrolase (EC 3.6.1.9, 3.6.1.22), encoded by RTMO03749.
- H2O + Nicotinate ribonucleotide → Nicotinate (nicrns_c) + H+ + Orthophosphate in the cytosol. nicotinate D-ribonucleotide phosphohydrolase (EC 3.1.3.5, 3.1.3.-), encoded by RTMO02081 or RTMO03070.
- Nicotinate (nicrns_c) + Orthophosphate ⇌ Nicotinate (nac_c) + Ribose 1-phosphate in the cytosol. Nicotinate D-ribonucleoside:orthophosphate ribosyltransferase (EC 2.4.2.1), encoded by RTMO00732 or RTMO01098.
- Adenosine + H+ + Orthophosphate ⇌ Adenine + Ribose 1-phosphate in the cytosol. Adenosine:phosphate alpha-D-ribosyltransferase (EC 2.4.2.1), encoded by RTMO00732 or RTMO01098.
- Deoxyadenosine + H+ + Orthophosphate ⇌ Adenine + 2-Deoxy-D-ribose in the cytosol. Deoxyadenosine:orthophosphate ribosyltransferase (EC 2.4.2.1), encoded by RTMO00732 or RTMO01098.
- Deoxyguanosine + H+ + Orthophosphate ⇌ Guanine + 2-Deoxy-D-ribose in the cytosol. Deoxyguanosine:orthophosphate ribosyltransferase (EC 2.4.2.1, 2.4.2.4), encoded by RTMO00732 or RTMO01098.
- Deoxyinosine + H+ + Orthophosphate ⇌ Hypoxanthine + 2-Deoxy-D-ribose in the cytosol. Deoxyinosine:orthophosphate ribosyltransferase (EC 2.4.2.1, 2.4.2.4), encoded by RTMO00732 or RTMO01098.
- Xanthosine (xtsn_c) + H+ + Orthophosphate ⇌ Xanthine + Ribose 1-phosphate in the cytosol. Xanthosine:orthophosphate ribosyltransferase (EC 2.4.2.1, 2.4.2.-), encoded by RTMO00732 or RTMO05095 or RTMO01098.
- ATP + NAD+ → NADP+ + ADP in the cytosol. ATP:NAD+ 2-phosphotransferase (EC 2.7.1.23), encoded by RTMO02237 or RTMO03852.
- H2O + AMP → Adenosine + Orthophosphate in the cytosol. adenosine 5-monophosphate phosphohydrolase (EC 3.1.3.5), encoded by RTMO02081 or RTMO03070.
- L-Aspartate + Oxygen → Iminoaspartate + H2O2 + H+ in the cytosol. L-aspartate:oxygen oxidoreductase (EC 1.4.3.16), encoded by RTMO03769.
- Iminoaspartate + Glyceronephosphate → 2 H2O + H+ + Pyridine-2,3-dicarboxylate + Orthophosphate in the cytosol. glycerone phosphate:iminosuccinate alkyltransferase (cyclizing) (EC 2.5.1.72), encoded by RTMO02379.
- 5-Phospho-alpha-D-ribose 1-diphosphate + H+ + Pyridine-2,3-dicarboxylate → CO2 + Pyrophosphate + Nicotinate ribonucleotide in the cytosol. Nicotinate-nucleotide:pyrophosphate phosphoribosyltransferase (carboxylating) (EC 2.4.2.19), encoded by RTMO02378.
- H2O + CMP → Cytidine + H+ + Orthophosphate in the cytosol. cytidine-5-monophosphate phosphohydrolase (EC 3.1.3.5, 3.1.3.91), encoded by RTMO03070 or RTMO02081.
- H2O + Succinate semialdehyde + NAD+ → Succinate + NADH + 2 H+ in the cytosol. succinate-semialdehyde:NAD+ oxidoreductase (EC 1.2.1.16, 1.2.1.24), encoded by RTMO01756 or RTMO01696 or RTMO00273.
- H2O + Succinate semialdehyde + NADP+ → Succinate + NADPH + 2 H+ in the cytosol. succinate-semialdehyde:NADP+ oxidoreductase (EC 1.2.1.16, 1.2.1.79), encoded by RTMO01756 or RTMO01696 or RTMO00273.
- H2O + UMP → Uridine + H+ + Orthophosphate in the cytosol. uridine 5-monophosphate phosphohydrolase (EC 3.1.3.5), encoded by RTMO03070 or RTMO02081.
- H2O + IMP → Inosine + H+ + Orthophosphate in the cytosol. inosine 5-monophosphate phosphohydrolase (EC 3.1.3.5, 3.1.3.99), encoded by RTMO02081 or RTMO03070.
- H2O + GMP → Guanosine + H+ + Orthophosphate in the cytosol. guanosine 5-monophosphate phosphohydrolase (EC 3.1.3.5), encoded by RTMO03070 or RTMO02081.
- H2O + dCMP → Deoxycytidine + H+ + Orthophosphate in the cytosol. 2-deoxycytidine 5-monophosphate phosphohydrolase (EC 3.1.3.5, 3.1.3.89), encoded by RTMO03070 or RTMO02081.
- H2O + dGMP → Deoxyguanosine + H+ + Orthophosphate in the cytosol. 2-deoxyguanosine 5-monophosphate phosphohydrolase (EC 3.1.3.5, 3.1.3.89), encoded by RTMO02081 or RTMO03070.
- H2O + dAMP → Deoxyadenosine + H+ + Orthophosphate in the cytosol. 2-deoxyadenosine 5-monophosphate phosphohydrolase (EC 3.1.3.5, 3.1.3.89), encoded by RTMO03070 or RTMO02081.
- H2O + dUMP → Deoxyuridine + H+ + Orthophosphate in the cytosol. 2-deoxyuridine 5-monophosphate phosphohydrolase (EC 3.1.3.5, 3.1.3.89), encoded by RTMO03070 or RTMO02081.
- H2O + Xanthosine (xmp_c) → Xanthosine (xtsn_c) + H+ + Orthophosphate in the cytosol. xanthosine 5-phosphate phosphohydrolase (EC 3.1.3.5), encoded by RTMO03070 or RTMO02081.
- H2O + NAD+ → Niacinamide + ADP-ribose + H+ in the cytosol. NAD nucleosidase (EC 3.5.1.-, 3.2.2.5, 3.2.2.6), encoded by RTMO06082.
- NAD+ + GTP → GDP + NADP+ in the cytosol. NAD kinase GTP (EC 2.7.1.23), encoded by RTMO02237 or RTMO03852.
- dATP + NAD+ → dADP + NADP+ in the cytosol. NAD kinase dATP (EC 2.7.1.23), encoded by RTMO02237 or RTMO03852.
- dGTP + NAD+ → dGDP + NADP+ in the cytosol. NAD kinase dGTP (EC 2.7.1.23), encoded by RTMO02237 or RTMO03852.
- NAD+ + dCTP → dCDP + NADP+ in the cytosol. NAD kinase dCTP (EC 2.7.1.23), encoded by RTMO02237 or RTMO03852.
- NAD+ + dTTP → dTDP + NADP+ in the cytosol. NAD kinase dTTP (EC 2.7.1.23), encoded by RTMO02237 or RTMO03852.
- Fumarate + L-Aspartate → Iminoaspartate + Succinate + H+ in the cytosol. L-aspartate:succinate oxidoreductase (EC 1.4.3.16), encoded by RTMO06195.

Genes: RTMO03749, RTMO02237, RTMO03852, RTMO04916, RTMO02081, RTMO03070, RTMO02382, RTMO03769, RTMO01756, RTMO01696, RTMO00273, RTMO04409, RTMO00732, RTMO01098, RTMO04408, RTMO05095, RTMO02378, RTMO02379, RTMO06082, RTMO06195